Organisms with evidence: Arabidopsis thaliana
Source: PlantCyc 17.0

Reaction steps:
1. campesterol => campest-4-en-3β-ol (EC 5.3.3.1)
   enzyme: Δ5-3-ketosteroid isomerase [Arabidopsis thaliana], gene not recorded
   enzyme: Δ5-Δ4-isomerase [Arabidopsis thaliana], gene not recorded; evidence: PMID 10398719, 10550629. Note: Enzymes that catalyze the conversion from 3β-hydroxyl-Δ5,6-steroids to 3-oxo-Δ4,5-steroids have been reported in bacteria and mammals. In bacteria, 3β-hydroxysteroid dehydrogenase and Δ5,6-Δ4,5-isomerase exist as two separate proteins. In mammals, however, both enzymatic activities appear to reside within a single Δ5-3βHSD protein (3β-hydroxysteroid dehydrogenase/Δ5-Δ4-isomerase) [PMID 2243100, 1944309, 2050270]. In plants, campest-4-en-3β-ol has been identified as a metabolite of campesterol in det2 mutant plants as well as detected as an endogenous sterol in Arabidopsis and C.roseus. Moreover the same study showed that campest-4-en-3β-ol was readily converted into campest-4-en-3-one. This suggests that, in plants, the conversion of campesterol into campest-4-en-3-one occurs via a first step of isomerization of Δ5,6 to Δ4,5 (Δ5,6-Δ4,5-isomerase) followed by the dehydrogenation of the 3β-hydroxy-Δ5,6 intermediate (3β-hydroxysteroid dehydrogenase). Important note: it has also been postulated that in plants this conversion may also be catalyzed by a single Δ5-3βHSD as is the case in mammals. Several proteins homologous to the mammalian Δ5-3βHSD have been identified in plants. A Δ5-3βHSD from Digitalis lanata was shown to have 3β-hydroxysteroid dehydrogenase activity (studied from the conversion of pregnenolone into isoprogesterone) but maybe lacking the isomerase activity. At the time of this review this enzyme has not been purified.
2. campest-4-en-3β-ol + NAD+ => campest-4-en-3-one + NADH + H+ (EC 1.1.1.357)
   enzyme: 3β-hydroxysteroid dehydrogenase [Arabidopsis thaliana], gene not recorded; evidence: PMID 10398719, 10550629. Note: Enzymes that catalyze the conversion from 3β-hydroxyl-Δ5,6-steroids to 3-oxo-Δ4,5-steroids have been reported in bacteria and mammals. In bacteria, 3β-hydroxysteroid dehydrogenase and Δ5,6-Δ4,5-isomerase exist as two separate proteins. In mammals, however, both enzymatic activities appear to reside within a single Δ5-3βHSD protein (3β-hydroxysteroid dehydrogenase/Δ5-Δ4-isomerase) [PMID 2243100, 1944309, 2050270]. In plants, campest-4-en-3β-ol has been identified as a metabolite of campesterol in det2 mutant plants as well as detected as an endogenous sterol in Arabidopsis and C.roseus. Moreover the same study showed that campest-4-en-3β-ol was readily converted into campest-4-en-3-one. This suggests that, in plants, the conversion of campesterol into campest-4-en-3-one occurs via a first step of isomerization of Δ5,6 to Δ4,5 (Δ5,6-Δ4,5-isomerase) followed by the dehydrogenation of the 3β-hydroxy-Δ5,6 intermediate (3β-hydroxysteroid dehydrogenase). Important note: it has also been postulated that in plants this conversion may also be catalyzed by a single Δ5-3βHSD as is the case in mammals. Several proteins homologous to the mammalian Δ5-3βHSD have been identified in plants. A Δ5-3βHSD from Digitalis lanata was shown to have 3β-hydroxysteroid dehydrogenase activity (studied from the conversion of pregnenolone into isoprogesterone) but maybe lacking the isomerase activity. At the time of this review no enzyme catalyzing this reaction has been purified.
   enzyme: 3β-hydroxylsteroid dehydrogenase [Arabidopsis thaliana], gene not recorded; evidence: PMID 15286289
3. H+ + campest-4-en-3-one + NADPH => (5α)-campestan-3-one + NADP+ (EC 1.3.1.22)
   enzyme: (24R)-24-methylcholest-4-en-3-one 5alpha-reductase [Zea mays], encoded by na1; evidence: PMID 22106275. Note: Mutants accumulate the substrate for the Arabidopsis ortholog DET2, and have greatly reduced levels of downstream brassinosteroid intermediates. Mutants have reduced plant height and feminized tassels, aka tassel seed.
   enzyme: (24R)-24-methylcholest-4-en-3-one 5α-reductase [Arabidopsis thaliana], encoded by DET2 (AT2G38050); evidence: PMID 12324600, 10398719. Note: The DET2 enzyme plays a role in brassinosteroid biosynthesis.
   enzyme: campest-4-en-3-one,NADPH:steroid 5α-reductase [Arabidopsis thaliana], encoded by DET2 (AT2G38050); evidence: PMID 12324600, 10398719. Note: The DET2 enzyme plays a role in brassinosteroid biosynthesis.
4. (5α)-campestan-3-one + a reduced two electron carrier => campestanol + an oxidized electron carrier (EC 1.1)
   no enzyme is linked to this step in the database
5. campestanol + dioxygen + a reduced [NADPH-hemoprotein reductase] => 6-deoxocathasterone + H2O + an oxidized [NADPH-hemoprotein reductase] (EC 1.14.14.178)
   enzyme: campestanol 22α-hydroxylase [Arabidopsis thaliana], encoded by CYP90B1 (AT3G50660); evidence: PMID 16460510, 11489171, 11319239, 12350224. Note: In Arabidopsis DWF4 encodes a cytochrome P450 monooxygenases described as a steroid 22α hydroxylase. The phenotype of Arabidopsis dwf4 mutant plants, shown to accumulate 22α-hydroxylated precursors, is rescued by feeding of 22α-hydroxylated brassinosteroids to the mutant plants. Similarly, the ectopic overexpression of the DWF4 cDNA increases the levels of 22α-hydroxylated brassinosteroids. Brassinazole, a triazole-type brassinosteroid biosynthesis inhibitor inducing dwarfism in various plant species, was shown to inhibit hydroxylation of brassinosteroids at position C-22 by binding the DWF4 protein. Key notes on the enzyme: Addition of brassinazole to the E.coli-expressed recombinant DWF4 protein induced a type II absorbance shift of the heme Soret band from 416 to 421 nm, indicating that the triazole group of brassinazole directly coordinates with the heme iron of DWF4. The dissociation constant Kd for brassinazole is 1.05 μM. Similarly, the triazole-type fungicide triadimefon was shown to induce a brassinosteroid-deficient phenotype and to bind the DWF4 protein (Kd=2.5 μM). In both experiments, the recombinant DWF4 proteins was unable to catalyze the conversion of campesterol to its hydroxylated form. The lack of electron-transport system (NADPH-cytochrome P450 reductase, cytochrome b5, NADH- cytochrome b5 reductase) in E.coli was postulated to be the cause of this observation [PMID 12350224, 11319239]. In a recent report, however, the gene was reported to have been expressed in E. coli from which it was partially purified. The recombinant protein was able to catalyze the hydroxylation of a variety of C27, C28 and C29 sterols: cholesterol (C27) was the best substrate, followed by campesterol (C28), while sitosterol (C29) was a poor substrate.
6. 6-deoxocathasterone + dioxygen + a reduced [NADPH-hemoprotein reductase] => 6-deoxoteasterone + H2O + an oxidized [NADPH-hemoprotein reductase] (EC 1.14.14.147)
   enzyme: 6-deoxocathasterone hydroxylase [Arabidopsis thaliana], encoded by CYP90A1 (AT5G05690); evidence: PMID 8612270
7. 6-deoxoteasterone + dioxygen + a reduced [NADPH-hemoprotein reductase] => 3-dehydro-6-deoxoteasterone + H2O + an oxidized [NADPH-hemoprotein reductase] (EC 1.14.19.79)
   no enzyme is linked to this step in the database
8. campesterol + dioxygen + a reduced [NADPH-hemoprotein reductase] => (22S)-22-hydroxycampesterol + H2O + an oxidized [NADPH-hemoprotein reductase] (EC 1.14.14.178)
   enzyme: campesterol 22α-hydroxylase [Arabidopsis thaliana], encoded by CYP90B1 (AT3G50660); evidence: PMID 16460510, 11489171, 11319239, 12350224. Note: In Arabidopsis DWF4 encodes a cytochrome P450 monooxygenases described as a steroid 22α hydroxylase. The phenotype of Arabidopsis dwf4 mutant plants, shown to accumulate 22α-hydroxylated precursors, is rescued by feeding of 22α-hydroxylated brassinosteroids to the mutant plants. Similarly, the ectopic overexpression of the DWF4 cDNA increases the levels of 22α-hydroxylated brassinosteroids. Brassinazole, a triazole-type brassinosteroid biosynthesis inhibitor inducing dwarfism in various plant species, was shown to inhibit hydroxylation of brassinosteroids at position C-22 by binding the DWF4 protein. Key notes on the enzyme: Addition of brassinazole to the E.coli-expressed recombinant DWF4 protein induced a type II absorbance shift of the heme Soret band from 416 to 421 nm, indicating that the triazole group of brassinazole directly coordinates with the heme iron of DWF4. The dissociation constant Kd for brassinazole is 1.05 μM. Similarly, the triazole-type fungicide triadimefon was shown to induce a brassinosteroid-deficient phenotype and to bind the DWF4 protein (Kd=2.5 μM). In both experiments, the recombinant DWF4 proteins was unable to catalyze the conversion of campesterol to its hydroxylated form. The lack of electron-transport system (NADPH-cytochrome P450 reductase, cytochrome b5, NADH- cytochrome b5 reductase) in E.coli was postulated to be the cause of this observation [PMID 12350224, 11319239]. In a recent report, however, the gene was reported to have been expressed in E. coli from which it was partially purified. The recombinant protein was able to catalyze the hydroxylation of a variety of C27, C28 and C29 sterols: cholesterol (C27) was the best substrate, followed by campesterol (C28), while sitosterol (C29) was a poor substrate.
9. (22S)-22-hydroxycampesterol + dioxygen + a reduced [NADPH-hemoprotein reductase] => (22S)-22-hydroxy-campest-4-en-3-one + H2O + an oxidized [NADPH-hemoprotein reductase] (EC 1.14.19.79)
   enzyme: 3β-hydroxysteroid dehydrogenase/Δ5-Δ4-isomerase [Arabidopsis thaliana], encoded by SAX1; evidence: PMID 10377996. Note: The Arabidopsis sax1 mutant was shown to be restored to wild type by exogenous application of 22α-hydroxy-campest-4-en-3-one whereas 22α-hydroxycampesterol failed to rescue the mutant phenotype. The protein encoded by SAX1 is therefore thought to be involved in the conversion of 3β-hydroxyl-Δ5,6 precursors to 3-oxo-Δ4,5 steroids (3β-hydroxysteroid dehydrogenase/Δ5-Δ4-isomerase). It is however important to note that, in plants, the conversion of 3β-hydroxyl-Δ5,6 precursors to 3-oxo-Δ4,5 steroids is thought to require two enzymes (see brassinosteroid biosynthesis I, conversion of campesterol to campest-4-en-3-one). It is therefore possible that the protein encoded by SAX1 may only perform one of these two activities. This enzyme has not yet been purified.
10. H+ + (22S)-22-hydroxy-campest-4-en-3-one + NADPH => (22S)-22-hydroxy-5α-campestan-3-one + NADP+ (EC 1.3.1.22)
   enzyme: 3-oxo-5α-steroid 4-dehydrogenase [Arabidopsis thaliana], encoded by DET2 (AT2G38050); evidence: PMID 12324600, 10398719. Note: The DET2 enzyme plays a role in brassinosteroid biosynthesis.
11. (22S)-22-hydroxy-5α-campestan-3-one + dioxygen + a reduced [NADPH-hemoprotein reductase] => 3-dehydro-6-deoxoteasterone + an oxidized [NADPH-hemoprotein reductase] + H2O (EC 1.14.14.147)
   enzyme: (22S)-22-hydroxy-5alpha-campestan-3-one C-23 hydroxylase [Arabidopsis thaliana], encoded by CYP90D1 (AT3G13730); evidence: PMID 17138693. Note: CYP90C1 and CYP90D1 were found to be brassinosteroid (BR) C-23 hydroxylases involved in BR biosynthesis. They are functional redundant. Double mutants displayed the characteristic BR-deficient dwarf phenotype which was not seen in neither of the single mutants. CYP90C1 and CYP90D1 were expressed in insect cells, respectively. The recombinant proteins in the microsomal fractions were assayed for substrate specificities and enzyme activities. CYP90C1 and 90D1 exhibited similar enzyme kinetics in the in vitro assays. Both enzymes had much higher activities with substrates 3-epi-6-deoxocathasterone, (22S,24R)-22-hydroxy-5alpha-ergostan-3-one, and (22S,24R)-22-hydroxyergost-4-en-3-one. On the other hand, (22S)-22-hydroxycampesterol and 6-deoxocathasterone were poor substrates. Between the two enzymes, CYP90D1 had lower substrate Kms and higher enzyme efficiencies as measured by Kcat/Km.
   enzyme: (22S)-22-hydroxy-5alpha-campestan-3-one C-23 hydroxylase [Arabidopsis thaliana], encoded by CYP90C1 (AT4G36380); evidence: PMID 17138693, 15703058. Note: Two Arabidopsis mutant lines (null alleles) rot3-1 and rot3-4 could only be rescued by exogenous application of castasterone or brassinolide. Moreover, these lines accumulate two brassinolide intermediates: typhasterol and 6-deoxotyphasterol. It was therefore postulated that the product of this gene is likely to be involved in the conversion of TY to CS and 6-deoxo-TY to 6-deoxo-CS. CYP90C1 and CYP90D1 were later found to be brassinosteroid (BR) C-23 hydroxylases involved in BR biosynthesis. They are functional redundant. Double mutants displayed the characteristic BR-deficient dwarf phenotype which was not seen in neither of the single mutants. CYP90C1 and CYP90D1 were expressed in insect cells, respectively. The recombinant proteins in the microsomal fractions were assayed for substrate specificities and enzyme activities. CYP90C1 and 90D1 exhibited similar enzyme kinetics in the in vitro assays. Both enzymes had much higher activities with substrates 3-epi-6-deoxocathasterone, (22S,24R)-22-hydroxy-5alpha-ergostan-3-one, and (22S,24R)-22-hydroxyergost-4-en-3-one. On the other hand, (22S)-22-hydroxycampesterol and 6-deoxocathasterone were poor substrates. Between the two enzymes, CYP90D1 had lower substrate Kms and higher enzyme efficiencies as measured by Kcat/Km.
12. (22S)-22-hydroxy-campest-4-en-3-one + a reduced [NADPH-hemoprotein reductase] + dioxygen => (22R,23R)-22,23-dihydroxy-campest-4-en-3-one + an oxidized [NADPH-hemoprotein reductase] + H2O (EC 1.14.14.147)
   enzyme: (22S)-22-hydroxy-campest-4-en-3-one C-23 hydroxylase [Arabidopsis thaliana], encoded by CYP90D1 (AT3G13730); evidence: PMID 17138693. Note: CYP90C1 and CYP90D1 were found to be brassinosteroid (BR) C-23 hydroxylases involved in BR biosynthesis. They are functional redundant. Double mutants displayed the characteristic BR-deficient dwarf phenotype which was not seen in neither of the single mutants. CYP90C1 and CYP90D1 were expressed in insect cells, respectively. The recombinant proteins in the microsomal fractions were assayed for substrate specificities and enzyme activities. CYP90C1 and 90D1 exhibited similar enzyme kinetics in the in vitro assays. Both enzymes had much higher activities with substrates 3-epi-6-deoxocathasterone, (22S,24R)-22-hydroxy-5alpha-ergostan-3-one, and (22S,24R)-22-hydroxyergost-4-en-3-one. On the other hand, (22S)-22-hydroxycampesterol and 6-deoxocathasterone were poor substrates. Between the two enzymes, CYP90D1 had lower substrate Kms and higher enzyme efficiencies as measured by Kcat/Km.
   enzyme: (22S)-22-hydroxy-campest-4-en-3-one C-23 hydroxylase [Arabidopsis thaliana], encoded by CYP90C1 (AT4G36380); evidence: PMID 17138693, 15703058. Note: Two Arabidopsis mutant lines (null alleles) rot3-1 and rot3-4 could only be rescued by exogenous application of castasterone or brassinolide. Moreover, these lines accumulate two brassinolide intermediates: typhasterol and 6-deoxotyphasterol. It was therefore postulated that the product of this gene is likely to be involved in the conversion of TY to CS and 6-deoxo-TY to 6-deoxo-CS. CYP90C1 and CYP90D1 were later found to be brassinosteroid (BR) C-23 hydroxylases involved in BR biosynthesis. They are functional redundant. Double mutants displayed the characteristic BR-deficient dwarf phenotype which was not seen in neither of the single mutants. CYP90C1 and CYP90D1 were expressed in insect cells, respectively. The recombinant proteins in the microsomal fractions were assayed for substrate specificities and enzyme activities. CYP90C1 and 90D1 exhibited similar enzyme kinetics in the in vitro assays. Both enzymes had much higher activities with substrates 3-epi-6-deoxocathasterone, (22S,24R)-22-hydroxy-5alpha-ergostan-3-one, and (22S,24R)-22-hydroxyergost-4-en-3-one. On the other hand, (22S)-22-hydroxycampesterol and 6-deoxocathasterone were poor substrates. Between the two enzymes, CYP90D1 had lower substrate Kms and higher enzyme efficiencies as measured by Kcat/Km.
   follows step 9
13. (22R,23R)-22,23-dihydroxy-campest-4-en-3-one + NADPH + H+ => 3-dehydro-6-deoxoteasterone + NADP+ (EC 1.3.1.22)
   no enzyme is linked to this step in the database
14. 3-dehydro-6-deoxoteasterone + a reduced two electron carrier => 6-deoxotyphasterol + an oxidized electron carrier (EC 1.1.99)
   no enzyme is linked to this step in the database
   follows step 11, 7
15. a reduced two electron carrier + (22S)-22-hydroxy-5α-campestan-3-one => 3-epi-6-deoxocathasterone + an oxidized electron carrier (EC 1.1.99)
   no enzyme is linked to this step in the database
   follows step 10
16. 3-epi-6-deoxocathasterone + a reduced [NADPH-hemoprotein reductase] + dioxygen => 6-deoxotyphasterol + an oxidized [NADPH-hemoprotein reductase] + H2O (EC 1.14.14.147)
   enzyme: 3-epi-6-deoxocathasterone C-23 hydroxylase [Arabidopsis thaliana], encoded by CYP90D1 (AT3G13730); evidence: PMID 17138693. Note: CYP90C1 and CYP90D1 were found to be brassinosteroid (BR) C-23 hydroxylases involved in BR biosynthesis. They are functional redundant. Double mutants displayed the characteristic BR-deficient dwarf phenotype which was not seen in neither of the single mutants. CYP90C1 and CYP90D1 were expressed in insect cells, respectively. The recombinant proteins in the microsomal fractions were assayed for substrate specificities and enzyme activities. CYP90C1 and 90D1 exhibited similar enzyme kinetics in the in vitro assays. Both enzymes had much higher activities with substrates 3-epi-6-deoxocathasterone, (22S,24R)-22-hydroxy-5alpha-ergostan-3-one, and (22S,24R)-22-hydroxyergost-4-en-3-one. On the other hand, (22S)-22-hydroxycampesterol and 6-deoxocathasterone were poor substrates. Between the two enzymes, CYP90D1 had lower substrate Kms and higher enzyme efficiencies as measured by Kcat/Km.
   enzyme: 3-epi-6-deoxocathasterone C-23 hydroxylase [Arabidopsis thaliana], encoded by CYP90C1 (AT4G36380); evidence: PMID 17138693, 15703058. Note: Two Arabidopsis mutant lines (null alleles) rot3-1 and rot3-4 could only be rescued by exogenous application of castasterone or brassinolide. Moreover, these lines accumulate two brassinolide intermediates: typhasterol and 6-deoxotyphasterol. It was therefore postulated that the product of this gene is likely to be involved in the conversion of TY to CS and 6-deoxo-TY to 6-deoxo-CS. CYP90C1 and CYP90D1 were later found to be brassinosteroid (BR) C-23 hydroxylases involved in BR biosynthesis. They are functional redundant. Double mutants displayed the characteristic BR-deficient dwarf phenotype which was not seen in neither of the single mutants. CYP90C1 and CYP90D1 were expressed in insect cells, respectively. The recombinant proteins in the microsomal fractions were assayed for substrate specificities and enzyme activities. CYP90C1 and 90D1 exhibited similar enzyme kinetics in the in vitro assays. Both enzymes had much higher activities with substrates 3-epi-6-deoxocathasterone, (22S,24R)-22-hydroxy-5alpha-ergostan-3-one, and (22S,24R)-22-hydroxyergost-4-en-3-one. On the other hand, (22S)-22-hydroxycampesterol and 6-deoxocathasterone were poor substrates. Between the two enzymes, CYP90D1 had lower substrate Kms and higher enzyme efficiencies as measured by Kcat/Km.
17. 6-deoxotyphasterol + dioxygen + a reduced [NADPH-hemoprotein reductase] => 6-deoxocastasterone + H2O + an oxidized [NADPH-hemoprotein reductase] (EC 1.14.14)
   enzyme: C-6 oxidase [Zea mays], encoded by Zm00001d033180; evidence: PMID 22292043. Note: Mutants also have altered leaf morphology and floral defects. Brd1-m1 mutants are rescued by application of brassinolide. The meristem is normal in size but some tissues exhibit differences in cellular structure. Like rice, the maize genome appears to contain only one copy of the BR C-6 oxidase.
   enzyme: 6-deoxotyphasterol C-23 hydroxylase [Arabidopsis thaliana], encoded by CYP90D1 (AT3G13730); evidence: PMID 17138693. Note: CYP90C1 and CYP90D1 were found to be brassinosteroid (BR) C-23 hydroxylases involved in BR biosynthesis. They are functional redundant. Double mutants displayed the characteristic BR-deficient dwarf phenotype which was not seen in neither of the single mutants. CYP90C1 and CYP90D1 were expressed in insect cells, respectively. The recombinant proteins in the microsomal fractions were assayed for substrate specificities and enzyme activities. CYP90C1 and 90D1 exhibited similar enzyme kinetics in the in vitro assays. Both enzymes had much higher activities with substrates 3-epi-6-deoxocathasterone, (22S,24R)-22-hydroxy-5alpha-ergostan-3-one, and (22S,24R)-22-hydroxyergost-4-en-3-one. On the other hand, (22S)-22-hydroxycampesterol and 6-deoxocathasterone were poor substrates. Between the two enzymes, CYP90D1 had lower substrate Kms and higher enzyme efficiencies as measured by Kcat/Km.
   enzyme: 6-deoxotyphasterol C-23 hydroxylase [Arabidopsis thaliana], encoded by CYP90C1 (AT4G36380); evidence: PMID 17138693, 15703058. Note: Two Arabidopsis mutant lines (null alleles) rot3-1 and rot3-4 could only be rescued by exogenous application of castasterone or brassinolide. Moreover, these lines accumulate two brassinolide intermediates: typhasterol and 6-deoxotyphasterol. It was therefore postulated that the product of this gene is likely to be involved in the conversion of TY to CS and 6-deoxo-TY to 6-deoxo-CS. CYP90C1 and CYP90D1 were later found to be brassinosteroid (BR) C-23 hydroxylases involved in BR biosynthesis. They are functional redundant. Double mutants displayed the characteristic BR-deficient dwarf phenotype which was not seen in neither of the single mutants. CYP90C1 and CYP90D1 were expressed in insect cells, respectively. The recombinant proteins in the microsomal fractions were assayed for substrate specificities and enzyme activities. CYP90C1 and 90D1 exhibited similar enzyme kinetics in the in vitro assays. Both enzymes had much higher activities with substrates 3-epi-6-deoxocathasterone, (22S,24R)-22-hydroxy-5alpha-ergostan-3-one, and (22S,24R)-22-hydroxyergost-4-en-3-one. On the other hand, (22S)-22-hydroxycampesterol and 6-deoxocathasterone were poor substrates. Between the two enzymes, CYP90D1 had lower substrate Kms and higher enzyme efficiencies as measured by Kcat/Km.
   follows step 14
18. 6-deoxocastasterone + dioxygen + a reduced [NADPH-hemoprotein reductase] => 6α-hydroxy-6-deoxocastasterone + H2O + an oxidized [NADPH-hemoprotein reductase] (EC 1.14.14)
   enzyme: 6-deoxocastasterone 6-oxidase [Arabidopsis thaliana], encoded by CYP85A2 (AT3G30180); evidence: PMID 12529536, 18685225. Note: CYP85A2 is a multi-functional enzyme. First it was found to be a brassinosteroid C-6 oxidase. Using a yeast transformation system, CYP85A2 was found to catalyze multiple steps in brassinosteroid biosynthesis, specifically C-6 oxidation of 6-deoxoteasterone to teasterone, 3-dehydro-6-deoxoteasterone to 3-dehydroteasterone, 6-deoxotyphasterol to typhasterol, and 6-deoxocastasterone to castasterone. CYP85A2 is a stronger C-6 oxidase than its homolog CYP85A1. In addition to be a brassinosteroid C-6 oxidase, CYP85A2 was shown to be a brassinolide synthase catalyzing the last lactonization step in brassinosteroid biosynthesis [PMID 16024588, 15710611]. In a most recent publication, CYP85A2 was found to be able to convert teasterone and typhasterol to 7-ox-teasterone and 7-ox-typhasterol respectively. It indicated that CYP85A2 also catalyzes lactonization reactions of teasterone and typhasterol. Both 7-ox-teasterone and 7-ox-typhasterol were detected in Arabidopsis and were found more active than teasterone and typhasterol on stimulating hypocotyl elongation.
   enzyme: 6-deoxocastasterone C6-oxidase [Arabidopsis thaliana], encoded by CYP85A1 (AT5G38970); evidence: PMID 11402205. Note: The biosynthesis of brassinosteroids is branched two parallel pathways, the early and late C-6 oxidation pathways according to the C-6 oxidation status of the compounds. In Arabidopsis, the C-6 oxidation of many brassinosteroids (but not all) is catalyzed by a steroid-6-oxidase encoded by the AtBR6Ox gene. This protein has characteristics of cytochrome P450 (consensus heme-binding sequence, N-terminal hydrophobic anchor-domain to the endoplasmic reticulum) and is designated CYP85A1. This steroid -6-oxidase has a broad substrate specificity and, when expressed in yeast, can catalyze the conversion of 6-deoxoteasterone to teasterone, 3-dehydro-6-deoxoteasterone to 3-dehydroteasterone, 6-deoxothyphasterol to typhasterol and 6-deoxocastasterone to castasterone. At the time of this review the enzyme has not been purified.
19. 6α-hydroxy-6-deoxocastasterone + a reduced [NADPH-hemoprotein reductase] + dioxygen => castasterone + an oxidized [NADPH-hemoprotein reductase] + H2O (EC 1.14.19)
   enzyme: castasterone synthase [Arabidopsis thaliana], encoded by CYP85A2 (AT3G30180); evidence: PMID 12529536, 18685225. Note: CYP85A2 is a multi-functional enzyme. First it was found to be a brassinosteroid C-6 oxidase. Using a yeast transformation system, CYP85A2 was found to catalyze multiple steps in brassinosteroid biosynthesis, specifically C-6 oxidation of 6-deoxoteasterone to teasterone, 3-dehydro-6-deoxoteasterone to 3-dehydroteasterone, 6-deoxotyphasterol to typhasterol, and 6-deoxocastasterone to castasterone. CYP85A2 is a stronger C-6 oxidase than its homolog CYP85A1. In addition to be a brassinosteroid C-6 oxidase, CYP85A2 was shown to be a brassinolide synthase catalyzing the last lactonization step in brassinosteroid biosynthesis [PMID 16024588, 15710611]. In a most recent publication, CYP85A2 was found to be able to convert teasterone and typhasterol to 7-ox-teasterone and 7-ox-typhasterol respectively. It indicated that CYP85A2 also catalyzes lactonization reactions of teasterone and typhasterol. Both 7-ox-teasterone and 7-ox-typhasterol were detected in Arabidopsis and were found more active than teasterone and typhasterol on stimulating hypocotyl elongation.
   enzyme: 6α-hydroxy-castasterone C6-oxidase [Arabidopsis thaliana], encoded by CYP85A1 (AT5G38970); evidence: PMID 11402205. Note: The biosynthesis of brassinosteroids is branched two parallel pathways, the early and late C-6 oxidation pathways according to the C-6 oxidation status of the compounds. In Arabidopsis, the C-6 oxidation of many brassinosteroids (but not all) is catalyzed by a steroid-6-oxidase encoded by the AtBR6Ox gene. This protein has characteristics of cytochrome P450 (consensus heme-binding sequence, N-terminal hydrophobic anchor-domain to the endoplasmic reticulum) and is designated CYP85A1. This steroid -6-oxidase has a broad substrate specificity and, when expressed in yeast, can catalyze the conversion of 6-deoxoteasterone to teasterone, 3-dehydro-6-deoxoteasterone to 3-dehydroteasterone, 6-deoxothyphasterol to typhasterol and 6-deoxocastasterone to castasterone. At the time of this review the enzyme has not been purified.
   enzyme: castasterone synthase [Solanum lycopersicum], encoded by CYP85A3; evidence: PMID 15710611. Note: The recombinant Lycopersicon esculentum CYP85A3 gene expressed into yeast was able to catalyze the conversion of 6-deoxocastasterone to both castasterone and brassinolide.
20. castasterone + a reduced [NADPH-hemoprotein reductase] + dioxygen => brassinolide + an oxidized [NADPH-hemoprotein reductase] + H2O (EC 1.14.14.180)
   enzyme: brassinolide synthase [Arabidopsis thaliana], encoded by CYP85A2 (AT3G30180); evidence: PMID 12529536, 18685225. Note: CYP85A2 is a multi-functional enzyme. First it was found to be a brassinosteroid C-6 oxidase. Using a yeast transformation system, CYP85A2 was found to catalyze multiple steps in brassinosteroid biosynthesis, specifically C-6 oxidation of 6-deoxoteasterone to teasterone, 3-dehydro-6-deoxoteasterone to 3-dehydroteasterone, 6-deoxotyphasterol to typhasterol, and 6-deoxocastasterone to castasterone. CYP85A2 is a stronger C-6 oxidase than its homolog CYP85A1. In addition to be a brassinosteroid C-6 oxidase, CYP85A2 was shown to be a brassinolide synthase catalyzing the last lactonization step in brassinosteroid biosynthesis [PMID 16024588, 15710611]. In a most recent publication, CYP85A2 was found to be able to convert teasterone and typhasterol to 7-ox-teasterone and 7-ox-typhasterol respectively. It indicated that CYP85A2 also catalyzes lactonization reactions of teasterone and typhasterol. Both 7-ox-teasterone and 7-ox-typhasterol were detected in Arabidopsis and were found more active than teasterone and typhasterol on stimulating hypocotyl elongation.
   enzyme: brassinolide synthase [Solanum lycopersicum], encoded by CYP85A3; evidence: PMID 15710611. Note: The recombinant Lycopersicon esculentum CYP85A3 gene expressed into yeast was able to catalyze the conversion of 6-deoxocastasterone to both castasterone and brassinolide.

Genes (11): na1, DET2, CYP90B1, CYP90A1, SAX1, CYP90D1, CYP90C1, Zm00001d033180, CYP85A2, CYP85A1, CYP85A3

Pathway name: brassinolide biosynthesis II

Identifier: PWY-2582
Pathway class: Brassinosteroid Biosynthesis
Part of: superpathway of C28 brassinosteroid biosynthesis
Linked pathways: 6-deoxotyphasterol -> brassinolide biosynthesis I; campesterol -> phytosterol biosynthesis (plants)
Expected taxonomic range: Embryophyta
References: PMID 10377996, 12376657, 17138693, 15012241, 14502988, 10982435, 16460510

Summary:
Brassinosteroids are steroidal hormones that regulate the growth and development of plants. Brassinosteroids are C27, C28 and C29 steroids depending on their C-24 alkyl substituents. More than 50 free, naturally occurring brassinosteroids have been identified in plants, of which brassinolide (BL) is the most biologically active C28, and together with its C28 congeners, is distributed widely in the plant kingdom [PMID 15012241]. The biosynthesis pathway of brassinolide was initially elucidated using cultured Catharanthus roseus cells. Extensive metabolic studies suggested parallel-branched brassinolide pathways, namely the early and late C-6 oxidation pathways [PMID 14502988]. It has been proposed that the late C-6 oxidation pathway plays a predominant role in the light, whereas the early C-6 oxidation pathway is dominant in the dark (see brassinosteroid biosynthesis I) [PMID 10982435]. Recent studies suggest that there is a crosstalk between these parallel pathways, implying that they are not totally autonomous. The operation of an early C-22 oxidation branch of the brassinosteroid biosynthetic pathway has also been demonstrated [PMID 12376657]. The existence of this alternative biosynthesis branch has been postulated from the study of the Arabidopsis thaliana sax1 and det2 mutants. This novel bypass pathway is composed of C22-hydroxylated compounds. The sax1 phenotype could be rescued by application of synthetic 22α-hydroxy-campest-4-en-3-one and 22α-hydroxy-5α-campestan-3-one. These compounds have since been detected in planta [PMID 12376657, 11489171]. This C22α-hydroxy pathway seems to be active in the dark as, under those conditions, its compounds can also phenotypically restore dwf4 and det2 [PMID 10377996]. The Arabidopsis DWF4 which encodes a CYP90B1 monooxygenase was subsequently cloned. In vitro kinetic analysis showed that the Km value for campesterol was 9 times lower than that for campestanol, and that the catalytic efficiency (Kcat/Km) for campesterol was 325 times higher than that for campestanol [PMID 16460510]. In Arabidopsis seedlings, the concentration of campesterol was found to be 58 times higher than that of campestanol. Taken together it suggests that campesterol is the major substrate of CYP90B1 and that the C-22 hydroxylation branch is the main route of brassinosteroid biosynthesis in plants (at least in Arabidopsis) [PMID 16460510]. Additional shortcuts by C-23 hydroxylation have also been detected recently [PMID 17138693].
